Proposed model for miR-204-5p-SNAI2/SUZ12/HDAC1/JAK2/STAT3 regulatory circuit in HNSCC progression
MicroRNA-204-5p is a tumor suppressor and potential therapeutic target in head and neck squamous cell carcinoma. Zehang Zhuang, et al. Theranostics. 2020;10(3):1433-1453. PMC6956807, F8

Proposed model for miR-204-5p-SNAI2/SUZ12/HDAC1/JAK2/STAT3 regulatory circuit in HNSCC progression. SNAI2, SUZ12, HDAC1 and JAK2 were all the direct targets of miR-204-5p. Loss of miR-204-5p promoted formation of a SNAI2/SUZ12/HDAC1 repressor complex and activated the JAK2/STAT3 signaling pathway, which in turn transcriptionally inhibited the expression of miR-204-5p and CDH1. miR-204-5p-SNAI2/SUZ12/HDAC1/STAT3 feedback loop is necessary to maintain a partial EMT phenotype in HNSCC.

Automatic matches of the figure's words to Homo sapiens gene names (unchecked): STAT3, JAK2, SUZ12, SNAI2, EZH2, CDH1
